NFKB signaling pathway
NF-κB signaling pathway in osteosarcoma: from signaling networks to targeted therapy. Juandi Xue, et al. Front Oncol. 2025;15(NA). PMC12333507, F1

Schematic diagram of the NF-κB signaling pathway. (A) is the classical pathway and (B) is the non-classical pathway

Candidate Homo sapiens genes, from OCR of the figure and alias matching: TNF, RELB, RELA
